# Endoplasmic reticulum snare complex UFE1-USE1-SEC20-SEC22
Organism: Saccharomyces cerevisiae S288C
Complex Portal accession: CPX-5304
Assembly: Heterotetramer

SNARE complex required for the fusion of retrograde transport vesicles with the endoplasmic reticulum. Mediates membrane fusion through the spontaneous assembly of four complementary SNARE (soluble N-ethylmaleimide-sensitive factor attachment protein receptors) motifs. SNAREs bind to each other in-trans, that is, with SNAREs anchored in each apposed tethered membrane. The assembly process leads to a tight connection between the fusing membranes and initiates membrane fusion.

Properties: When interacting sets of SNAREs are combined, the SNARE motifs spontaneously associate to form elongated coiled coils of four intertwined, parallel alpha-helices (a SNAREpin), with each helix being provided by a different SNARE motif. The centre of the bundle contains 16 stacked layers of interacting side chains. These layers are largely hydrophobic, except for a central 0 layer that contains three highly conserved glutamine (Q) residues and one highly conserved arginine (R) residue. SNARE motifs are classified into Qa-, Qb-, Qc- and R-SNAREs and the hetero-oligomeric SNARE complexes that drive membrane fusion require that each parallel four-helix bundles is invariant and contains one each of the Qa-, Qb-, Qc- and R-SNAREs.

Gene Ontology: cytoplasmic side of endoplasmic reticulum membrane (GO:0098554); SNARE complex (GO:0031201); retrograde vesicle-mediated transport, Golgi to endoplasmic reticulum (GO:0006890); vesicle fusion with endoplasmic reticulum (GO:0048279); Golgi to ER transport vesicle membrane (GO:0012508)

Components:
- SEC22 (Protein transport protein SEC22, UniProt P22214), 1 copy
- SEC20 (Protein transport protein SEC20, UniProt P28791), 1 copy
- UFE1 (Syntaxin UFE1, UniProt P41834), 1 copy
- USE1 (Protein transport protein USE1, UniProt P53146), 1 copy

Evidence: biological system reconstruction evidence based on inference from background scientific knowledge used in manual assertion (ECO:0005547); intact:EBI-2509473
References: PMID 16912714, PMID 20521906, PMID 24119662, PMID 20005805, PMID 9214619